G protein-coupled receptor kinase 6
Class: enzyme
Family: GRK4 subfamily
Genes: human GRK6; mouse Grk6; rat Grk6

Ligands:
1. balanol (inhibitor, inhibition; pIC50 6.3; human; PMID 20128603)